OptFlux repository model iCyp752: D-Glutamine and D-glutamate metabolism
Organism: an organism that the file does not name
3 reactions and 3 genes.
The model file names no subsystems; reactions are grouped by the subsystem or pathway that their identifiers have in BiGG, VMH, KEGG or MetaCyc, so a group may be only a fragment of its pathway.

1. L-Glutamate racemase (rxn00193), EC 5.1.1.3
   L-Glutamate ⇌ D-Glutamate  (cytosol)
   Genes: PCC8801_0588

2. UDP-N-acetylmuramoyl-L-alanine:D-glutamate ligase(ADP-forming) (rxn02008), EC 6.3.2.9
   ATP + D-Glutamate + UDP-N-acetylmuramoyl-L-alanine → H+ + ADP + Phosphate + UDP-N-acetylmuramoyl-L-alanyl-D-glutamate  (cytosol)
   Genes: PCC8801_3769

3. UDP-N-acetylmuramate:L-alanine ligase (ADP-forming) (rxn02286), EC 6.3.2.8
   L-Alanine + ATP + UDP-MurNAc → H+ + ADP + Phosphate + UDP-N-acetylmuramoyl-L-alanine  (cytosol)
   Genes: PCC8801_2556